Pathway: L-methionine biosynthesis via de novo pathway
Organism: Leptospira interrogans serogroup Icterohaemorrhagiae serovar Lai (strain 56601)

Class: Amino-acid biosynthesis

Sub-pathway: L-homoserine from L-aspartate
Step 2 of 3: Aspartate-semialdehyde dehydrogenase, gene asd (LB_355), UniProt P41394, EC 1.2.1.11
  L-aspartate 4-semialdehyde + phosphate + NADP(+) = 4-phospho-L-aspartate + NADPH + H(+) [RHEA:24284]
  Function: Catalyzes the NADPH-dependent formation of L-aspartate-semialdehyde (L-ASA) by the reductive dephosphorylation of L-aspartyl-4-phosphate.
  Evidence for the pathway: by sequence model

Sub-pathway: O-acetyl-L-homoserine from L-homoserine
Step 1 of 1: Homoserine O-acetyltransferase, gene metXA (LA_2061), UniProt Q8F4I0, EC 2.3.1.31
  L-homoserine + acetyl-CoA = O-acetyl-L-homoserine + CoA [RHEA:13701] PMID:17927957, PMID:28581482
  Location: Cytoplasm
  Function: Transfers an acetyl group from acetyl-CoA to L-homoserine, forming acetyl-L-homoserine (PubMed:17927957, PubMed:28581482). Utilizes a ping-pong kinetic mechanism in which the acetyl group of acetyl-CoA is initially transferred to the enzyme to form an acetyl-enzyme intermediate before subsequent transfer to homoserine to form the final product, O-acetylhomoserine (PubMed:17927957).
  Evidence for the pathway: by sequence model
